pinocembrin
organism not stated, Comparative Toxicogenomics Database, MeSH C016063

Pinocembrin results in decreased activity of protein:
- SLC22A2 (PMID 37057715)
